L-lysine biosynthesis via DAP pathway in Erythrobacter litoralis (strain HTCC2594)

Class: Amino-acid biosynthesis

Sub-pathway: (S)-tetrahydrodipicolinate from L-aspartate
Step 3 of 4: 4-hydroxy-tetrahydrodipicolinate synthase, gene dapA (ELI_07760), UniProt Q2N9J7, EC 4.3.3.7
  L-aspartate 4-semialdehyde + pyruvate = (2S,4S)-4-hydroxy-2,3,4,5-tetrahydrodipicolinate + H2O + H(+) [RHEA:34171]
  Location: Cytoplasm
  Evidence for the pathway: by sequence model

Sub-pathway: LL-2,6-diaminopimelate from (S)-tetrahydrodipicolinate (succinylase route)
Step 3 of 3: Succinyl-diaminopimelate desuccinylase, gene dapE (ELI_10605), UniProt Q2N7X8, EC 3.5.1.18
  N-succinyl-(2S,6S)-2,6-diaminopimelate + H2O = (2S,6S)-2,6-diaminopimelate + succinate [RHEA:22608]
  Cofactors: Zn(2+), Co(2+)
  Evidence for the pathway: by sequence model

Sub-pathway: DL-2,6-diaminopimelate from LL-2,6-diaminopimelate
Step 1 of 1: Diaminopimelate epimerase, gene dapF (ELI_03915), UniProt Q2NBR6, EC 5.1.1.7
  (2S,6S)-2,6-diaminopimelate = meso-2,6-diaminopimelate [RHEA:15393]
  Location: Cytoplasm
  Function: Catalyzes the stereoinversion of LL-2,6-diaminopimelate (L,L-DAP) to meso-diaminopimelate (meso-DAP), a precursor of L-lysine and an essential component of the bacterial peptidoglycan.
  Evidence for the pathway: by sequence model
